EC 2.7.7.9: UTP-glucose-1-phosphate uridylyltransferase (BRENDA) (part 5 of 7)
Reaction: UTP + alpha-D-glucose 1-phosphate = diphosphate + UDP-glucose

Protein in Mus musculus: studied in [Dutta 1985]; transgenes PPL-1 and PPL-2 [Reynolds 2005]
Reaction and mechanism in Mus musculus: UTP + alpha-D-glucose 1-phosphate = diphosphate + UDP-glucose (sequential ordered bi bi reaction mechanism) [Dutta 1985]
Substrates and products in Mus musculus: UTP + alpha-D-galactose 1-phosphate -> diphosphate + UDP-galactose (no activity) [Dutta 1985]; UTP + alpha-D-glucose 1-phosphate <=> diphosphate + UDP-glucose (specific for alpha-D-glucose 1-phosphate) [Dutta 1985]; UTP + glucose-1-phosphate -> UDP-glucose + diphosphate [Reynolds 2005]
Metals and ions in Mus musculus: Mg2+ (requirement) [Dutta 1985]; Mg2+ (activation) [Dutta 1985]; Mg2+ (6-8fold increase in activity) [Dutta 1985]; Mn2+ (activation) [Dutta 1985]; Mn2+ (6-8fold increase in activity) [Dutta 1985]; requirement for divalent cations [Dutta 1985]; Ni2+ (highly stimulatory) [Dutta 1985]
Inhibitors (-) in Mus musculus: product inhibition pattern [Dutta 1985]
Specific activity in Mus musculus: 2-3 fold higher activity in transgenic tibialis anterior, extensor digitorum longus and gastrocnemius muscles than in wild type. Very little increase in activity in transgenic soleus muscle. Transgenes PPL-1 and PPL-2 [Reynolds 2005]
Source tissue in Mus musculus: Ehrlich ascites carcinoma cell [Dutta 1985]; extensor digitorum longus [Reynolds 2005]; gastrocnemius muscle [Reynolds 2005]; soleus [Reynolds 2005]; tibialis anterior [Reynolds 2005]
Molecular weight in Mus musculus: 5000000 Da (approximately) [Dutta 1985]
pH optimum in Mus musculus: active over a wide range [Dutta 1985]
pH range in Mus musculus: active over a wide range of pH for both forward and reverse reaction [Dutta 1985]
Purification in Mus musculus: 500fold [Dutta 1985]

Protein in Leishmania major: Q4QDU3 [Lamerz 2006]; studied in [Steiner 2007]
Reaction and mechanism in Leishmania major: UTP + alpha-D-glucose 1-phosphate = diphosphate + UDP-glucose (ordered bi-bi mechanism. The molecular geometry at position 4 of glucose is responsible for substrate specificity. The gamma-phosphate group of UTP is essential for binding and for induction of the open conformation, which then allows entry of glucose 1-phosphate) [Lamerz 2006]
Substrates and products in Leishmania major: diphosphate + UDP-glucose <=> UTP + alpha-D-glucose 1-phosphate [Lamerz 2006]; molecular geometry at position 4 of glucose is responsible for substrate specificity. The gamma-phosphate group of UTP is essential for binding and for induction of the open conformation, which then allows entry of glucose 1-phosphate [Lamerz 2006]; UTP + alpha-D-glucose 1-phosphate <=> diphosphate + UDP-glucose [Lamerz 2006]; UTP + alpha-D-glucose 1-phosphate -> diphosphate + UDP-glucose [Steiner 2007]
KM in Leishmania major: 0.07 mM for UTP (pH 7.8, 25°C) [Lamerz 2006]; 0.105 mM for UDP-glucose (pH 7.8, 25°C) [Lamerz 2006]; 0.192 mM for alpha-D-glucose 1-phosphate (pH 7.8, 25°C) [Lamerz 2006]; 0.2 mM for diphosphate (pH 7.8, 25°C) [Lamerz 2006]
Specific activity in Leishmania major: 3.7 µmol/min/mg (mutant H191N, pH 7.8, 25°C) [Steiner 2007]; 7.8 µmol/min/mg (mutant K95A, pH 7.8, 25°C) [Steiner 2007]; 240 µmol/min/mg (mutant L281D, pH 7.8, 25°C) [Steiner 2007]; 1477 µmol/min/mg (wild-type, pH 7.8, 25°C) [Steiner 2007]
Variants in Leishmania major: H191L (no residual activity) [Steiner 2007]; H191N (0.3% of wild-type activity) [Steiner 2007]; K380D (no residual activity) [Steiner 2007]; K95A (0.5% of wild-type activity) [Steiner 2007]; L281D (16.3% of wild-type activity) [Steiner 2007]
Subunits in Leishmania major: monomer (1 * 54500, calculated and SDS-PAGE) [Lamerz 2006]
Molecular weight in Leishmania major: 54500 Da (1 * 54500, calculated and SDS-PAGE) [Lamerz 2006]; 59000 Da (gel filtration) [Lamerz 2006]
Crystal structure in Leishmania major: uncomplexed apo-protein with open conformation and in complex with UDP-glucose and closed conformation. the central catalyitc domain resembles a Rossman fold and contains key residues. The C-terminal domain forms a left-handed parallel beta-helix [Steiner 2007]

Protein in Lilium longiflorum: studied in [Hopper 1972]
Natural substrates and products in Lilium longiflorum: UTP + alpha-D-glucose 1-phosphate <=> diphosphate + UDP-glucose (cumulative feedback regulation in vivo, modulates the flow of carbon into pathways leading to cell wall polysaccharide synthesis) [Hopper 1972]
Substrates and products in Lilium longiflorum: UTP + alpha-D-glucose 1-phosphate <=> diphosphate + UDP-glucose [Hopper 1972]
Inhibitors (-) in Lilium longiflorum: inhibition kinetics for UDP-sugars [Hopper 1972]; UDP-D-mannose [Hopper 1972]; UDP-galactose [Hopper 1972]; UDP-galacturonic acid [Hopper 1972]; UDP-glucose [Hopper 1972]; UDP-glucuronic acid [Hopper 1972]; UDP-mannose [Hopper 1972]; UDP-xylose [Hopper 1972]
Ki in Lilium longiflorum: simple additive inhibition of inhibitors at low individual concentrations and low substrate concentrations [Hopper 1972]; 0.13 mM for UDP-D-glucose [Hopper 1972]; 0.75 mM for UDP-D-glucuronic acid [Hopper 1972]; 0.93 mM for UDP-D-galacturonic acid [Hopper 1972]; 1.6 mM for UDP-D-xylose [Hopper 1972]; 4.8 mM for UDP-D-galactose [Hopper 1972]; 9.6 mM for UDP-D-mannose [Hopper 1972]
KM in Lilium longiflorum: 0.14 mM for UTP [Hopper 1972]; 0.46 mM for alpha-D-glucose 1-phosphate [Hopper 1972]
Source tissue in Lilium longiflorum: pollen (non-germinated) [Hopper 1972]
Purification in Lilium longiflorum: 34fold [Hopper 1972]

Protein in Trypanosoma brucei: ugp (D3HTY9) [Marino 2010]
Natural substrates and products in Trypanosoma brucei: UTP + alpha-D-glucose 1-phosphate <=> diphosphate + UDP-glucose [Marino 2010]
Substrates and products in Trypanosoma brucei: the enzyme is specific for alpha-D-glucose 1-phosphate, no activity with N-acetylgalactosamine 1-phosphate, N-acetylglucosamine 1-phosphate, or galactosamine 1-phosphate [Marino 2010]
Metals and ions in Trypanosoma brucei: Co2+ (activates) [Marino 2010]; Mg2+ (required, best at 10 mM) [Marino 2010]; Mn2+ (activates) [Marino 2010]; the enzyme is divalent cation-dependent, no activation by Zn2+ and Cu2+ [Marino 2010]
KM in Trypanosoma brucei: Michaelis-Menten kinetics, overview [Marino 2010]; 0.053 mM for UTP (pH 7.2, temperature not specified in the publication, recombinant enzyme) [Marino 2010]; 0.122 mM for alpha-D-glucose 1-phosphate (pH 7.2, temperature not specified in the publication, recombinant enzyme) [Marino 2010]
Function in Trypanosoma brucei: metabolism (the enzyme catalyzes the last and reversible step of the de novo UDP-Glc biosynthetic pathway) [Marino 2010]; UDP-Glc is bound in a deep cleft located at the center of the catalytic domain that consists of highly conserved residues [Marino 2010]; physiological function (UDP-glucose is the onyl precuror for UDP-galactose synthesis, which is one of the sugar nucleotides essentially required for the parasite's survival and infectivity. UDP-glucose is also the glucosyl donor for the unfolded glycoprotein glucosyltransferase involved in glycoprotein quality control in the endoplasmic reticulum and is the presumed donor for the synthesis of base J, i.e. beta-D-glucosyl-hydroxymethyluracil, a rare deoxynucleotide found in telomereproximal DNA in the bloodstream form of the parasite) [Marino 2010]
Localisation in Trypanosoma brucei: glycosome [Marino 2010]
Subunits in Trypanosoma brucei: x * 54507, sequence calculation [Marino 2010]
Molecular weight in Trypanosoma brucei: 54507 Da (x * 54507, sequence calculation) [Marino 2010]
pH optimum in Trypanosoma brucei: 6-7.5 (forward reaction) [Marino 2010]
Crystal structure in Trypanosoma brucei: purified recombinant enzyme, 17 mg/mL protein is mixed 1:1 with a crystallization buffer of 22% PEG 3350, 0.1 M ammonium sulfate, and 0.1 M Bis-Tris, pH 5.5, X-ray diffraction structure determination and analysis at 1.92 A resolution [Marino 2010]
Cloning in Trypanosoma brucei: expression of His6-tagged enzyme in Escherichia coli strain BL21 (DE3) [Marino 2010]
Purification in Trypanosoma brucei: recombinant His6-tagged enzyme from Escherichia coli strain by nickel affinity chromatography and gel filtration [Marino 2010]
Names used in Trypanosoma brucei: UDP-glucose pyrophosphorylase [Marino 2010]; UGP [Marino 2010]

Protein in Xanthomonas campestris pv. campestris: A0A0H2X8N4 [Bosco 2009]
Substrates and products in Xanthomonas campestris pv. campestris: TTP + alpha-D-glucose 1-phosphate <=> TDP-glucose + diphosphate [Bosco 2009]; UTP + alpha-D-glucose 1-phosphate <=> UDP-glucose + diphosphate (in the presence of a divalent metal cation (mainly Mg2+)) [Bosco 2009]
KM in Xanthomonas campestris pv. campestris: 0.06 mM for alpha-D-glucose 1-phosphate [Bosco 2009]; 0.21 mM for UTP [Bosco 2009]; 0.36 mM for TTP [Bosco 2009]; 0.48 mM for diphosphate [Bosco 2009]; 0.58 mM for Mg2+ (pyrophosphorolysis direction) [Bosco 2009]; 0.99 mM for UDP-glucose [Bosco 2009]; 1.11 mM for Mg2+ [Bosco 2009]
kcat in Xanthomonas campestris pv. campestris: 6.8 s-1 for TTP [Bosco 2009]; 40 s-1 for UTP [Bosco 2009]
kcat/KM in Xanthomonas campestris pv. campestris: 18.3 mM-1 s-1 for TTP [Bosco 2009]; 183.3 mM-1 s-1 for UTP [Bosco 2009]
Subunits in Xanthomonas campestris pv. campestris: homodimer (2 * 32000, SDS-PAGE, oligomerization detected after crosslinking) [Bosco 2009]
Molecular weight in Xanthomonas campestris pv. campestris: 32000 Da (2 * 32000, SDS-PAGE, oligomerization detected after crosslinking) [Bosco 2009]
pI in Xanthomonas campestris pv. campestris: 5.45 (calculated) [Bosco 2009]
Cloning in Xanthomonas campestris pv. campestris: expressed in Escherichia coli BL21(DE3) [Bosco 2009]
Purification in Xanthomonas campestris pv. campestris: ammonium sulfate fractionation, ion-exchange chromatography (DEAE) [Bosco 2009]
Names used in Xanthomonas campestris pv. campestris: UDPglucose pyrophosphorylase [Bosco 2009]

Protein in Felis catus: Golgi apparatus and cytosolic isozyme [Azzar 1984, Persat 1983]
Natural substrates and products in Felis catus: UTP + alpha-D-glucose 1-phosphate <=> diphosphate + UDP-glucose (reaction critical to mono- and polysaccharide biosynthesis) [Persat 1983]
Substrates and products in Felis catus: UTP + alpha-D-glucose 1-phosphate <=> diphosphate + UDP-glucose [Azzar 1984]; UTP + alpha-D-glucose 1-phosphate <=> diphosphate + UDP-glucose (the soluble enzyme shows an apparent higher affinity for and a 2fold higher activity with alpha-D-glucose 1-phosphate than UTP) [Persat 1983]
Metals and ions in Felis catus: Mg2+ (activation) [Azzar 1984, Persat 1983]
Activators (+) in Felis catus: Triton X-100 (activation, only membrane-bound Golgi-enzyme) [Azzar 1984, Persat 1983]
KM in Felis catus: two-substrate kinetics [Persat 1983]
Specific activity in Felis catus: 2.15 µmol/min/mg (partially purified Golgi apparatus isozyme) [Azzar 1984]
Localisation in Felis catus: cytosol [Azzar 1984, Persat 1983]; Golgi apparatus [Azzar 1984, Persat 1983]; Golgi membrane [Persat 1983]
Source tissue in Felis catus: liver (cytosolic and Golgi apparatus isozymes) [Azzar 1984, Persat 1983]
Molecular weight in Felis catus: 270000 Da (Golgi isozyme, gel filtration) [Azzar 1984]; 360000 Da (cytosolic isozyme, gel filtration) [Azzar 1984]
pH optimum in Felis catus: 8-8.6 (Golgi membrane and cytosolic isozyme) [Persat 1983]
Temperature optimum in Felis catus: 38 °C (assay at) [Persat 1983]
pI in Felis catus: 3.9 (Golgi isozyme) [Azzar 1984]; 4.2 (cytosolic isozyme) [Azzar 1984]
Purification in Felis catus: isozyme from Golgi apparatus, 95fold [Azzar 1984]

Protein in Mycobacterium tuberculosis: galU (O05576) [Lai 2008]
Substrates and products in Mycobacterium tuberculosis: UTP + alpha-D-glucose 1-phosphate <=> diphosphate + UDP-glucose [Lai 2008]
Metals and ions in Mycobacterium tuberculosis: Mg2+ (absolutely required) [Lai 2008]
KM in Mycobacterium tuberculosis: 0.01187 mM for UTP [Lai 2008]; 0.04455 mM for alpha-D-glucose 1-phosphate [Lai 2008]
kcat in Mycobacterium tuberculosis: 55.03 s-1 for alpha-D-glucose 1-phosphate [Lai 2008]; 93.44 s-1 for UTP [Lai 2008]
kcat/KM in Mycobacterium tuberculosis: 1240 mM-1 s-1 for alpha-D-glucose 1-phosphate [Lai 2008]; 7870 mM-1 s-1 for UTP [Lai 2008]
Specific activity in Mycobacterium tuberculosis: 0.1005 µmol/min/mg [Lai 2008]
Function in Mycobacterium tuberculosis: metabolism (involved in cell envelope precursor synthesis) [Lai 2008]
Localisation in Mycobacterium tuberculosis: cell wall [Lai 2008]
Subunits in Mycobacterium tuberculosis: monomer (monomer and different oligomers, gel filtration, x * 36000, SDS-PAGE, x * 35827.0, MALDI-TOF (calculated: 35938.8)) [Lai 2008]
Molecular weight in Mycobacterium tuberculosis: 36000 Da (monomer and different oligomers, gel filtration, x * 36000, SDS-PAGE, x * 35827.0, MALDI-TOF (calculated: 35938.8)) [Lai 2008]
pH optimum in Mycobacterium tuberculosis: 8 [Lai 2008]
Thermal stability in Mycobacterium tuberculosis: 50 °C (10 min treatment: about 15% activity) [Lai 2008]
Cloning in Mycobacterium tuberculosis: His-tagged version expressed in Escherichia coli BL21(DE3) [Lai 2008]
Purification in Mycobacterium tuberculosis: immobilized metal affinity chromatography [Lai 2008]
Names used in Mycobacterium tuberculosis: UDP-glucose pyrophosphorylase [Lai 2008]

Protein in Synechocystis sp.: cugP (P74285) [Maeda 2014]
Substrates and products in Synechocystis sp.: no substrates: dTTP, CTP, ATP, and GTP, Glc-1P, GlcNAc-1P, Gal-1P, and Man-1P [Maeda 2014]; UTP + alpha-D-glucose 1-phosphate -> diphosphate + UDP-alpha-D-glucose (product: enzyme is highly specific for UTP and glucose 1-phosphate) [Maeda 2014]
KM in Synechocystis sp.: 0.085 mM for alpha-D-glucose 1-phosphate (wild-type, pH 7.5, 37°C) [Maeda 2014]; 0.088 mM for alpha-D-glucose 1-phosphate (mutant A8G, pH 7.5, 37°C) [Maeda 2014]; 0.18 mM for UTP (wild-type, pH 7.5, 37°C) [Maeda 2014]; 0.35 mM for UTP (mutant A8G, pH 7.5, 37°C) [Maeda 2014]
kcat in Synechocystis sp.: 0.45 s-1 for alpha-D-glucose 1-phosphate (wild-type, pH 7.5, 37°C) [Maeda 2014]; 0.47 s-1 for UTP (wild-type, pH 7.5, 37°C) [Maeda 2014]; 0.48 s-1 for UTP (mutant A8G, pH 7.5, 37°C) [Maeda 2014]; 0.48 s-1 for alpha-D-glucose 1-phosphate (mutant A8G, pH 7.5, 37°C) [Maeda 2014]
kcat/KM in Synechocystis sp.: 1.38 mM-1 s-1 for UTP (mutant A8G, pH 7.5, 37°C) [Maeda 2014]; 2.67 mM-1 s-1 for UTP (wild-type, pH 7.5, 37°C) [Maeda 2014]; 5.33 mM-1 s-1 for alpha-D-glucose 1-phosphate (wild-type, pH 7.5, 37°C) [Maeda 2014]; 5.5 mM-1 s-1 for alpha-D-glucose 1-phosphate (mutant A8G, pH 7.5, 37°C) [Maeda 2014]
Variants in Synechocystis sp.: A8G (mutant exhibits activity only for a combination of UTP and glucose 1-phosphate, similar to wild-type) [Maeda 2014]
Names used in Synechocystis sp.: CugP [Maeda 2014]; cyanobacterial UDP-Glc PPase [Maeda 2014]; sll1558 [Maeda 2014]

Protein in Sphingomonas elodea: ATCC 31461 [Silva 2005]; strain ATCC 31461 [Aragao 2006, Aragao 2007]
Substrates and products in Sphingomonas elodea: UTP + D-glucose-1-phosphate -> UDP-glucose + diphosphate [Silva 2005]; diphosphate + TDP-glucose -> TTP + alpha-D-glucose 1-phosphate [Aragao 2007]
KM in Sphingomonas elodea: 0.0075 mM for UTP (isoenzyme UgpG, 30°C, pH 7.8) [Silva 2005]; 0.229 mM for UTP (isoenzyme RmlA, 30°C, pH 7.8) [Silva 2005]
Specific activity in Sphingomonas elodea: Vmax isoenzyme RmlA 37.05, 30°C, pH 7.8 [Silva 2005]; Vmax isoenzyme UgpG 1.28, 30°C, pH 7.8 [Silva 2005]
Subunits in Sphingomonas elodea: x * 32000, MALDI-TOF of selenomethionine derivative [Aragao 2006]; tetramer (crystallization data) [Aragao 2007]
Molecular weight in Sphingomonas elodea: 31500 Da (SDS-PAGE) [Silva 2005]; 32000 Da (x * 32000, MALDI-TOF of selenomethionine derivative) [Aragao 2006]; 130000-140000 Da (gel filtration, dynamic light scattering) [Aragao 2006]; 120000 Da (gel filtration) [Aragao 2007]
Crystal structure in Sphingomonas elodea: in complex with glucose 1-phosphate, data from an osmium derivative and a selenomethiomine derivative [Aragao 2006]; detailed comparison between enzyme and thymidylyltransferases [Aragao 2007]; native and seleno-methionine-derivatized proteins, in complex with glucose 1-phosphate, to 2.65 A resolution. Detailed comparison with thymidylyltransferases [Aragao 2007]
Cloning in Sphingomonas elodea: expression in Escherichia coli [Silva 2005, Aragao 2007]

Protein in Giardia intestinalis: GL50803_0029307 (A8BJJ7) [Ebrecht 2015]
Substrates and products in Giardia intestinalis: no substrates: ATP, GTP, nor CTP [Ebrecht 2015]; TTP + alpha-D-glucose 1-phosphate -> diphosphate + alpha-TDP-glucose [Ebrecht 2015]; UTP + alpha-D-galactose 1-phosphate -> diphosphate + alpha-UDP-galactose [Ebrecht 2015]; UTP + alpha-D-glucose 1-phosphate -> diphosphate + UDP-alpha-D-glucose [Ebrecht 2015]
Metals and ions in Giardia intestinalis: Mg2+ (strict dependence on Mg2+) [Ebrecht 2015]
Inhibitors (-) in Giardia intestinalis: H2O2 (complete loss of activity after 30 min, inactivation is reverted by reduction by cysteine and thioredoxin) [Ebrecht 2015]; sodium nitroprusside (complete loss of activity after 30 min, inactivation is reverted by reduction by cysteine and thioredoxin) [Ebrecht 2015]
KM in Giardia intestinalis: 0.08 mM for UTP (cosubstrate alpha-D-galactose 1-phosphate, S0.5 value, hyperbolic behaviour, pH 8.0, 37°C) [Ebrecht 2015]; 0.09 mM for alpha-D-galactose 1-phosphate (cosubstrate UTP, S0.5 value, hyperbolic behaviour, pH 8.0, 37°C) [Ebrecht 2015]; 0.13 mM for alpha-D-glucose 1-phosphate (cosubstrate UTP, S0.5 value, hyperbolic behaviour, pH 8.0, 37°C) [Ebrecht 2015]; 0.14 mM for UTP (S0.5 value, hyperbolic behaviour, pH 8.0, 37°C) [Ebrecht 2015]; 0.36 mM for alpha-D-glucose 1-phosphate (cosubstrate TTP, S0.5 value, hyperbolic behaviour, pH 8.0, 37°C) [Ebrecht 2015]; 0.9 mM for TTP (S0.5 value, hyperbolic behaviour, pH 8.0, 37°C) [Ebrecht 2015]
Subunits in Giardia intestinalis: monomer (1 * 48300, calculated, 1 * 50000, SDS-PAGE) [Ebrecht 2015]
Molecular weight in Giardia intestinalis: 48300 Da [Ebrecht 2015]; 50000 Da (gel filtration) [Ebrecht 2015]
Cloning in Giardia intestinalis: expression in Escherichia coli [Ebrecht 2015]

Protein in Dictyostelium discoideum: studied in [Dimond 1976, Turnquist 1973]
Reaction and mechanism in Dictyostelium discoideum: UTP + alpha-D-glucose 1-phosphate = diphosphate + UDP-glucose (mechanism) [Turnquist 1973]
Natural substrates and products in Dictyostelium discoideum: UTP + alpha-D-glucose 1-phosphate <=> diphosphate + UDP-glucose (product: activation of glucosyl residues for glycogen synthesis, participates in synthesis of numerous compounds including cell wall polymers in higher plants and microorganisms, starch, trehalose, glycosides, glycolipids, heparin, microbial antigens, lactose, glucuronides, and rhamnose) [Turnquist 1973]
Substrates and products in Dictyostelium discoideum: UTP + alpha-D-glucose 1-phosphate <=> diphosphate + UDP-glucose [Dimond 1976, Turnquist 1973]
Metals and ions in Dictyostelium discoideum: Co2+ (about 25% as effective as Mg2+) [Turnquist 1973]; Mg2+ (requirement) [Turnquist 1973]; Mn2+ (activation) [Turnquist 1973]; Mn2+ (about 25% as effective as Mg2+) [Turnquist 1973]; Ni2+ (about 25% as effective as Mg2+) [Turnquist 1973]
Inhibitors (-) in Dictyostelium discoideum: diphosphate (possible alternate regulatory mechanism; product inhibition) [Turnquist 1973]
Ki in Dictyostelium discoideum: inhibition constants of various organisms [Turnquist 1973]
KM in Dictyostelium discoideum: kinetic parameters of various organisms, pH 8.0, overview [Turnquist 1973]
Source tissue in Dictyostelium discoideum: mammary gland [Turnquist 1973]; tissue distribution [Turnquist 1973]; most abundant in tissues which display active polysaccharide synthesis [Turnquist 1973]
Molecular weight in Dictyostelium discoideum: 390000 Da (two, non-interconvertible, forms: the second one is lighter and more labile) [Turnquist 1973]
pH optimum in Dictyostelium discoideum: 7.8 [Turnquist 1973]

Protein in Capra hircus: studied in [Turnquist 1973]
Reaction and mechanism in Capra hircus: UTP + alpha-D-glucose 1-phosphate = diphosphate + UDP-glucose (mechanism) [Turnquist 1973]
Natural substrates and products in Capra hircus: UTP + alpha-D-glucose 1-phosphate <=> diphosphate + UDP-glucose (product: activation of glucosyl residues for glycogen synthesis, participates in synthesis of numerous compounds including cell wall polymers in higher plants and microorganisms, starch, trehalose, glycosides, glycolipids, heparin, microbial antigens, lactose, glucuronides, and rhamnose) [Turnquist 1973]
Substrates and products in Capra hircus: UTP + alpha-D-glucose 1-phosphate <=> diphosphate + UDP-glucose [Turnquist 1973]
Metals and ions in Capra hircus: Co2+ (about 25% as effective as Mg2+) [Turnquist 1973]; Mg2+ (requirement) [Turnquist 1973]; Mn2+ (activation) [Turnquist 1973]; Mn2+ (about 25% as effective as Mg2+) [Turnquist 1973]; Ni2+ (about 25% as effective as Mg2+) [Turnquist 1973]
Ki in Capra hircus: inhibition constants of various organisms [Turnquist 1973]
Localisation in Capra hircus: cytosol (predominantly, plant or animal cells) [Turnquist 1973]
Source tissue in Capra hircus: liver [Turnquist 1973]; mammary gland [Turnquist 1973]; tissue distribution [Turnquist 1973]; most abundant in tissues which display active polysaccharide synthesis [Turnquist 1973]
Crystal structure in Capra hircus: from ammonium sulfate precipitate [Turnquist 1973]
Purification in Capra hircus: from liver [Turnquist 1973]

Protein in Ovis aries: lamb [Turnquist 1973]
Reaction and mechanism in Ovis aries: UTP + alpha-D-glucose 1-phosphate = diphosphate + UDP-glucose (mechanism) [Turnquist 1973]
Natural substrates and products in Ovis aries: UTP + alpha-D-glucose 1-phosphate <=> diphosphate + UDP-glucose (product: activation of glucosyl residues for glycogen synthesis, participates in synthesis of numerous compounds including cell wall polymers in higher plants and microorganisms, starch, trehalose, glycosides, glycolipids, heparin, microbial antigens, lactose, glucuronides, and rhamnose) [Turnquist 1973]
Substrates and products in Ovis aries: UTP + alpha-D-glucose 1-phosphate <=> diphosphate + UDP-glucose [Turnquist 1973]
Metals and ions in Ovis aries: Co2+ (about 25% as effective as Mg2+) [Turnquist 1973]; Mg2+ (requirement) [Turnquist 1973]; Mn2+ (activation) [Turnquist 1973]; Mn2+ (about 25% as effective as Mg2+) [Turnquist 1973]; Ni2+ (about 25% as effective as Mg2+) [Turnquist 1973]
Ki in Ovis aries: inhibition constants of various organisms [Turnquist 1973]
Localisation in Ovis aries: cytosol (predominantly, plant or animal cells) [Turnquist 1973]
Source tissue in Ovis aries: liver [Turnquist 1973]; mammary gland [Turnquist 1973]; tissue distribution [Turnquist 1973]; most abundant in tissues which display active polysaccharide synthesis [Turnquist 1973]
Crystal structure in Ovis aries: from ammonium sulfate precipitate [Turnquist 1973]
Purification in Ovis aries: from liver [Turnquist 1973]

Protein in Helicobacter pylori: studied in [Kim 2004]; HP_0646 (O25363) (gene galU) [Kim 2010]
Reaction and mechanism in Helicobacter pylori: UTP + alpha-D-glucose 1-phosphate = diphosphate + UDP-glucose (ordered sequential Bi Bi mechanism, overview. Pyrimidine bases may approach the base binding site, but they cannot form the tight interactions observed in the HpUGPase/UDP-Glc complex. Thymine binding would be hindered by its extra methyl group, and cytosine could not make specific hydrogen bonds) [Kim 2010]
Natural substrates and products in Helicobacter pylori: UTP + alpha-D-glucose 1-phosphate <=> diphosphate + UDP-glucose [Kim 2010]
Metals and ions in Helicobacter pylori: Mg2+ (the Mg2+ ion coordinated by Asp130, two oxygen atoms of phosphoryl groups, and three water molecules with octahedral geometry. The Mg2+ ion plays a key role in the enzymatic activity of UGPase by enhancing the binding of UGPase to UTP or UDP-glucose) [Kim 2010]
Function in Helicobacter pylori: structural basis for the reaction mechanism of UDP-glucose pyrophosphorylase, overview. The active sites are located in a deep pocket of each subunit. The tetramerization of HpUGPase does not seem to be related to allosterism [Kim 2010]; physiological function (UGPase is crucial in carbohydrate metabolism since UDP-Glc is used for the biosynthesis of glycogen and many other carbohydrate derivatives such as glycolipids, glycoproteins and proteoglycans) [Kim 2010]
Variants in Helicobacter pylori: D130A (site-directed mutagenesis the mutant shows highly reduced activity compatred to the wild-type enzyme) [Kim 2010]; R15A (site-directed mutagenesis the mutant shows highly reduced activity compatred to the wild-type enzyme) [Kim 2010]
Subunits in Helicobacter pylori: homotetramer (the tetramerization of HpUGPase does not seem to be related to allosterism) [Kim 2010]
Crystal structure in Helicobacter pylori: apo- and UDP-glucose/Mg2+-bound enzyme complexes, hanging drop and sitting drop vapor diffusion methods, protein in 20 mM Tris-HCl pH 7.5 and 0.1 M NaCl, is mixed with 0.1 M sodium acetate trihydrate, pH 4.6, 2 M ammonium sulfate and 0.1 M guanidine-HCl for the apo-enzyme crystals, 22°C, one week. UDP-Glc/Mg2+-bound holo-UGPase is crystallized in 0.1 M HEPES-Na, pH 7.5, 2% PEG 400 and 1.5 M ammonium sulfate containing 10 mM UDP-Glc and 10 mM MgCl2 at 22°C within a month, X-ray diffraction structure determination and analysis at 2.9 A and 2.3 A resolutions, respectively [Kim 2010]
Cloning in Helicobacter pylori: expression in Escherichia coli [Kim 2004]; gene galU, expressio as His-tagged enzyme in Escherichia coli strain BL21(DE3) [Kim 2010]
Purification in Helicobacter pylori: recombinant His-tagged enzyme from Escherichia coli strain BL21(DE3) by nickel affinity chromatography and gel filtration [Kim 2010]
Names used in Helicobacter pylori: glucose-1-phosphate uridylyltransferase [Kim 2010]; UDP-glucose pyrophosphorylase [Kim 2010]; UGPase [Kim 2010]

Protein in Salmonella enterica subsp. enterica serovar Typhimurium: studied in [Nakae 1971, Turnquist 1973]
Reaction and mechanism in Salmonella enterica subsp. enterica serovar Typhimurium: UTP + alpha-D-glucose 1-phosphate = diphosphate + UDP-glucose (mechanism) [Turnquist 1973]
Natural substrates and products in Salmonella enterica subsp. enterica serovar Typhimurium: UTP + alpha-D-glucose 1-phosphate <=> diphosphate + UDP-glucose (product: activation of glucosyl residues for glycogen synthesis, participates in synthesis of numerous compounds including cell wall polymers in higher plants and microorganisms, starch, trehalose, glycosides, glycolipids, heparin, microbial antigens, lactose, glucuronides, and rhamnose) [Turnquist 1973]
Substrates and products in Salmonella enterica subsp. enterica serovar Typhimurium: UTP + alpha-D-glucose 1-phosphate <=> diphosphate + UDP-glucose [Nakae 1971, Turnquist 1973]
Metals and ions in Salmonella enterica subsp. enterica serovar Typhimurium: Co2+ (about 25% as effective as Mg2+) [Turnquist 1973]; Mg2+ (requirement) [Turnquist 1973]; Mn2+ (activation) [Turnquist 1973]; Mn2+ (about 25% as effective as Mg2+) [Turnquist 1973]; Ni2+ (about 25% as effective as Mg2+) [Turnquist 1973]
Ki in Salmonella enterica subsp. enterica serovar Typhimurium: inhibition constants of various organisms [Turnquist 1973]
KM in Salmonella enterica subsp. enterica serovar Typhimurium: kinetic parameters of various organisms, pH 8.0, overview [Turnquist 1973]
Source tissue in Salmonella enterica subsp. enterica serovar Typhimurium: mammary gland [Turnquist 1973]; tissue distribution [Turnquist 1973]; most abundant in tissues which display active polysaccharide synthesis [Turnquist 1973]
pH optimum in Salmonella enterica subsp. enterica serovar Typhimurium: isozymes with different pH-optima [Turnquist 1973]
Thermal stability in Salmonella enterica subsp. enterica serovar Typhimurium: isozymes of different heat stability [Turnquist 1973]

References:
[Dutta 1985] Dutta, S.K. UDPglucose pyrophosphorylase from Ehrlich ascites carcinoma cell--purification and characterization (1985), Indian J. Biochem. Biophys., 22, 203-207.
[Hopper 1972] Hopper, J.E.; Dickinson, D.B. Partial purification and sugar nucleotide inhibition of UDP-glucose pyrophosphorylase from Lilium longiflorum pollen (1972), Arch. Biochem. Biophys., 148, 523-535.
[Azzar 1984] Azzar, G.; Persat, F.; Degiuli, A.; Got, R. Purification of a UTP:D-glucose-1-phosphate uridylyltransferase from Golgi apparatus of cat liver by affinity chromatography on UTP-agarose (1984), Anal. Biochem., 142, 518-520.
[Persat 1983] Persat, F.; Azzar, G.; Martel, M.B.; Got, R. Properties of uridine diphosphate glucose pyrophosphorylase from Golgi apparatus of liver (1983), Biochim. Biophys. Acta, 749, 329-332.
[Nakae 1971] Nakae, T.; Nikaido, H. Multiple molecular forms of uridine diphosphate glucose pyrophosphorylase from Salmonella typhimurium. I. Catalytic properties of various forms (1971), J. Biol. Chem., 246, 4386-4396.
[Dimond 1976] Dimond, R.L.; Farnsworth, P.A.; Loomis, W.F. Isolation and characterization of mutations affecting UDPG pyrophosphorylase activity in Dictyostelium discoideum (1976), Dev. Biol., 50, 169-181.
[Turnquist 1973] Turnquist, R.L.; Hansen, R.G. Uridine diphosphoryl glucose pyrophosphorylase (1973), The Enzymes, 3rd. Ed. (Boyer, P. D. , ed. ), 8, 51-71.
[Kim 2004] Kim, H.; Wu, C.A.; Kim, D.Y.; Han, Y.H.; Ha, S.C.; Kim, C.S.; Suh, S.W.; Kim, K.K. Crystallization and preliminary X-ray crystallographic study of UDP-glucose pyrophosphorylase (UGPase) from Helicobacter pylori (2004), ACTA CRYSTALLOGR. SECT. D, 60, 1447-1449.
[Silva 2005] Silva, E.; Marques, A.R.; Fialho, A.M.; Granja, A.T.; Sa-Correia, I. Proteins encoded by Sphingomonas elodea ATCC 31461 rmlA and ugpG genes, involved in gellan gum biosynthesis, exhibit both dTDP- and UDP-glucose pyrophosphorylase activities (2005), Appl. Environ. Microbiol., 71, 4703-4712.
[Reynolds 2005] Reynolds, T.H.t.; Pak, Y.; Harris, T.E.; Manchester, J.; Barrett, E.J.; Lawrence, J.C., Jr. Effects of insulin and transgenic overexpression of UDP-glucose pyrophosphorylase on UDP-glucose and glycogen accumulation in skeletal muscle fibers (2005), J. Biol. Chem., 280, 5510-5515.
[Aragao 2006] Aragao, D.; Marques, A.R.; Frazao, C.; Enguita, F.J.; Carrondo, M.A.; Fialho, A.M.; Sa-Correia, I.; Mitchell, E.P. Cloning, expression, purification, crystallization and preliminary structure determination of glucose-1-phosphate uridylyltransferase (UgpG) from Sphingomonas elodea ATCC 31461 bound to glucose-1-phosphate (2006), Acta Crystallogr. Sect. F, F62, 930-934.
[Aragao 2007] Aragao, D.; Fialho, A.M.; Marques, A.R.; Mitchell, E.P.; Sa-Correia, I.; Frazao, C. The complex of Sphingomonas elodea ATCC 31461 glucose-1-phosphate uridylyltransferase with glucose-1-phosphate reveals a novel quaternary structure, unique among nucleoside diphosphate-sugar pyrophosphorylase members (2007), J. Bacteriol., 189, 4520-4528.
[Lamerz 2006] Lamerz, A.C.; Haselhorst, T.; Bergfeld, A.K.; von Itzstein, M.; Gerardy-Schahn, R. Molecular cloning of the Leishmania major UDP-glucose pyrophosphorylase, functional characterization, and ligand binding analyses using NMR spectroscopy (2006), J. Biol. Chem., 281, 16314-16322.
[Steiner 2007] Steiner, T.; Lamerz, A.C.; Hess, P.; Breithaupt, C.; Krapp, S.; Bourenkov, G.; Huber, R.; Gerardy-Schahn, R.; Jacob, U. Open and closed structures of the UDP-glucose pyrophosphorylase from Leishmania major (2007), J. Biol. Chem., 282, 13003-13010.
[Bosco 2009] Bosco, M.B.; Machtey, M.; Iglesias, A.A.; Aleanzi, M. UDPglucose pyrophosphorylase from Xanthomonas spp. Characterization of the enzyme kinetics, structure and inactivation related to oligomeric dissociation (2009), Biochimie, 91, 204-213.
[Lai 2008] Lai, X.; Wu, J.; Chen, S.; Zhang, X.; Wang, H. Expression, purification, and characterization of a functionally active Mycobacterium tuberculosis UDP-glucose pyrophosphorylase (2008), Protein Expr. Purif., 61, 50-56.
[Marino 2010] Marino, K.; Guether, M.L.; Wernimont, A.K.; Amani, M.; Hui, R.; Ferguson, M.A. Identification, subcellular localization, biochemical properties, and high-resolution crystal structure of Trypanosoma brucei UDP-glucose pyrophosphorylase (2010), Glycobiology, 20, 1619-1630.
[Kim 2010] Kim, H.; Choi, J.; Kim, T.; Lokanath, N.K.; Ha, S.C.; Suh, S.W.; Hwang, H.Y.; Kim, K.K. Structural basis for the reaction mechanism of UDP-glucose pyrophosphorylase (2010), Mol. Cells, 29, 397-405.
[Ebrecht 2015] Ebrecht, A.C.; Asencion Diez, M.D.; Piattoni, C.V.; Guerrero, S.A.; Iglesias, A.A. The UDP-glucose pyrophosphorylase from Giardia lamblia is redox regulated and exhibits promiscuity to use galactose-1-phosphate (2015), Biochim. Biophys. Acta, 1850, 88-96.
[Maeda 2014] Maeda, K.; Narikawa, R.; Ikeuchi, M. CugP is a novel ubiquitous non-GalU-type bacterial UDP-glucose pyrophosphorylase found in cyanobacteria (2014), J. Bacteriol., 196, 2348-2354.